Organism: Homo sapiens
Source: TCDB, family

Members (3):
- SLC19A1, SLC19A2, SLC19A3

Category: Reduced Folate Carrier (RFC)